Fructose and mannose metabolism in Geobacter sulfurreducens PCA
Subsystem of Published model iJS747, a genome-scale metabolic model of Geobacter sulfurreducens PCA. It holds 2 reactions and 2 genes.
The model file names no subsystems; reactions are grouped by the subsystem or pathway that their identifiers have in BiGG, VMH, KEGG or MetaCyc, so a group may be only a fragment of its pathway.

1. mannose-1-phosphate guanylyltransferase
   gtp + h + man1p -> gdpman + ppi  (cytoplasm)
   Genes: GSU3254

2. L-sorbosone dehydrogenase
   nadp + sbt6p -> h + nadph + srb1p  (cytoplasm)
   Genes: GSU0193

Genes: GSU3254, GSU0193